Proposed model describing the compartmentalization of the cephalosporin C biosynthetic pathway in A
Regulation and compartmentalization of β‐lactam biosynthesis. Juan F. Martín, et al. Microb Biotechnol. 2010 May;3(3):285-299. PMC3815371, F5

Proposed model describing the compartmentalization of the cephalosporin C biosynthetic pathway in A. chrysogenum showing the localization of the CefT and CefM transporters. ACVS, δ‐l‐α‐aminoadipyl‐l‐cysteinyl‐d‐valine synthetase; ACV, l‐δ(α‐aminoadipyl)‐l‐cysteinyl‐d‐valine; IPNS isopenicillin N synthase; IPN, isopenicillin N; IPN‐ACS isopenicillin N‐CoA synthetase; IPN‐ACE; isopenicillin N‐CoA epimerase; PenN, penicillin N; EH, deacetoxycephalosporin synthase (expandase/hydroxylase); DAC, deacetylcephalosporin C; DAC‐AT, deacetylcephalosporin acetyltransferase; CPC, cephalosporin C.
